glutathione biosynthesis
Source: HumanCyc, through Pathway Commons. Organism: Homo sapiens.
The pairs below are inferred automatically from reactions and complexes. Any citations are for those, not for the pair itself.

Network:
- S-butyl-DL-homocysteine (S,R)-sulfoximine affects GCLC [PMID 9675072, 16608839, 17724089, 18556457]; GCLM [PMID 9675072, 16608839, 17724089].
- Each of glutathionate(1-), cystamine affects GCLC, GCLM [PMID 9675072, 16608839].
- Each of GCLC, GCLM catalyses a step that precedes the step catalysed by GSS [PMID 447639, 7646467, 7826375, 8896573, 9675072, 10369661 and 1 more].
- L-glutamate(1-) is consumed under control of GCLC, GCLM [PMID 7826375, 9675072, 10515893, 10733484, 12663448, 16608839].
- L-cysteine zwitterion is consumed under control of GCLC, GCLM [PMID 7826375, 9675072, 10515893, 10733484, 12663448].
- glycine zwitterion is consumed under control of GSS [PMID 447639, 7646467, 8896573, 10369661].
- L-gamma-glutamyl-L-cysteinate(1-) is consumed under control of GSS [PMID 7646467, 8896573, 10369661].
- Each of L-glutamate(1-), L-cysteine zwitterion is used to produce L-gamma-glutamyl-L-cysteinate(1-) [PMID 7826375, 9675072].
- Each of glycine zwitterion, L-gamma-glutamyl-L-cysteinate(1-) is used to produce glutathionate(1-) [PMID 7646467, 10369661].
- Each of GCLC, GCLM controls production of L-gamma-glutamyl-L-cysteinate(1-) [PMID 7826375, 9675072].
- GSS controls production of glutathionate(1-) [PMID 7646467, 10369661].
- L-glutamate(1-) reacts with L-cysteine zwitterion [PMID 7826375, 9675072, 10515893, 10733484, 12663448].
- glycine zwitterion reacts with L-gamma-glutamyl-L-cysteinate(1-) [PMID 7646467, 8896573, 10369661].
- Found in complexes with one another: GCLC, GCLM [PMID 9675072, 9841880, 14681455, 21657237].

Genes (3): GCLC, GCLM, GSS
Small molecules (7): L-cysteine zwitterion; L-gamma-glutamyl-L-cysteinate(1-); L-glutamate(1-); S-butyl-DL-homocysteine (S,R)-sulfoximine; cystamine; glutathionate(1-); glycine zwitterion